Methotrexate (part 2 of 4)
Rattus norvegicus, Comparative Toxicogenomics Database, MeSH D008727

- Liraglutide inhibits the reaction [Methotrexate results in increased expression of IL6 protein] (PMID 31362085)
- Methotrexate inhibits the reaction [Freund's Adjuvant results in increased expression of and results in increased secretion of IL6 protein] (PMID 30025850)
- Methotrexate inhibits the reaction [Freund's Adjuvant results in increased expression of IL6 mRNA] (PMID 27613480)
- Methotrexate inhibits the reaction [Freund's Adjuvant results in increased expression of IL6 protein] (PMID 27613480, 32061742)
- Methotrexate inhibits the reaction [Freund's Adjuvant results in increased secretion of IL6 protein] (PMID 27613480)
- Methotrexate promotes the reaction [T 614 results in decreased expression of IL6 protein] (PMID 19019215)
- Perindopril inhibits the reaction [Methotrexate results in increased expression of IL6 protein] (PMID 34737150)
- pinostrobin inhibits the reaction [Methotrexate results in increased expression of IL6 protein] (PMID 37866152)
- procyanidin B2 inhibits the reaction [Methotrexate results in increased expression of IL6 protein] (PMID 39988050)
- Quercetin inhibits the reaction [Methotrexate results in increased expression of IL6 protein] (PMID 39988050)
- Methotrexate inhibits the reaction [Freund's Adjuvant results in increased expression of JUN mRNA] (PMID 27613480)
- Perindopril inhibits the reaction [Methotrexate results in increased expression of JUN protein] (PMID 34737150)
- Buspirone inhibits the reaction [Methotrexate results in increased expression of KEAP1 mRNA] (PMID 37341015)
- vanillin inhibits the reaction [Methotrexate results in increased expression of LCN2 protein] (PMID 29216766)
- [Methotrexate co-treated with Leucovorin] results in increased expression of LEF1 mRNA (PMID 25187349)
- Leucovorin affects the reaction [Methotrexate results in increased expression of LHB protein] (PMID 21213337)
- pinostrobin inhibits the reaction [Methotrexate results in increased expression of LHB protein] (PMID 37866152)
- pyrrolidine dithiocarbamic acid inhibits the reaction [Methotrexate results in decreased expression of LHB protein] (PMID 34340576)
- Methotrexate inhibits the reaction [pristane results in decreased expression of MIR26A1 mRNA] (PMID 24423102)
- Acetylcysteine inhibits the reaction [Methotrexate results in increased expression of MPO protein] (PMID 20885979)
- coenzyme Q10 inhibits the reaction [Methotrexate results in increased activity of MPO protein] (PMID 33745333)
- Curcumin inhibits the reaction [Methotrexate results in increased expression of MPO protein] (PMID 20885979)
- Methotrexate inhibits the reaction [Freund's Adjuvant results in increased expression of MPO protein] (PMID 32061742)
- Resveratrol inhibits the reaction [Methotrexate results in increased expression of MPO] (PMID 26517535)
- sinapinic acid inhibits the reaction [Methotrexate results in increased expression of MPO protein] (PMID 33720507)
- [Cannabidiol co-treated with Methotrexate] results in increased expression of MTOR protein (PMID 37927177)
- Melatonin inhibits the reaction [Methotrexate results in increased phosphorylation of MTOR protein] (PMID 36890697)
- Folic Acid inhibits the reaction [Methotrexate results in decreased expression of MTRR mRNA] (PMID 30502384)
- 18alpha-glycyrrhetinic acid inhibits the reaction [Methotrexate results in decreased expression of NFE2L2 mRNA] (PMID 28414158)
- 18alpha-glycyrrhetinic acid inhibits the reaction [Methotrexate results in decreased expression of NFE2L2 protein] (PMID 28414158)
- 5,7,3',4'-tetramethylluteolin inhibits the reaction [Methotrexate results in increased expression of NFE2L2 mRNA] (PMID 33530773)
- bisphenol A diglycidyl ether inhibits the reaction [mangiferin inhibits the reaction [Methotrexate results in decreased expression of NFE2L2 mRNA]] (PMID 36249937)
- Buspirone inhibits the reaction [Methotrexate results in decreased expression of NFE2L2 mRNA] (PMID 37341015)
- Carnitine inhibits the reaction [Methotrexate results in decreased expression of NFE2L2 protein] (PMID 37312617)
- Liraglutide inhibits the reaction [Methotrexate results in decreased expression of NFE2L2 protein] (PMID 31362085)
- mangiferin inhibits the reaction [Methotrexate results in decreased expression of NFE2L2 mRNA] (PMID 36249937)
- PLK2 protein affects the reaction [Methotrexate results in increased expression of NFE2L2 protein] (PMID 35842499)
- pyrrolidine dithiocarbamic acid inhibits the reaction [Methotrexate results in decreased expression of NFE2L2 protein] (PMID 34340576)
- Sitagliptin Phosphate inhibits the reaction [Methotrexate results in decreased expression of NFE2L2 protein] (PMID 39043351)
- bisphenol A diglycidyl ether inhibits the reaction [mangiferin inhibits the reaction [Methotrexate results in increased expression of NFKB1 mRNA]] (PMID 36249937)
- mangiferin inhibits the reaction [Methotrexate results in increased expression of NFKB1 mRNA] (PMID 36249937)
- Buspirone inhibits the reaction [Methotrexate results in increased expression of NLRP3 protein] (PMID 37341015)
- Buspirone inhibits the reaction [Methotrexate results in increased expression of NOS1 mRNA] (PMID 37341015)
- agomelatine inhibits the reaction [Methotrexate results in increased expression of NOS2 protein] (PMID 31975554)
- bisphenol A diglycidyl ether inhibits the reaction [mangiferin inhibits the reaction [Methotrexate results in increased expression of NOS2 mRNA]] (PMID 36249937)
- Captopril inhibits the reaction [Methotrexate results in increased expression of NOS2 protein] (PMID 27269004)
- Chlorogenic Acid inhibits the reaction [Methotrexate results in increased expression of NOS2 protein] (PMID 28479099)
- mangiferin inhibits the reaction [Methotrexate results in increased expression of NOS2 mRNA] (PMID 36249937)
- Methotrexate inhibits the reaction [Freund's Adjuvant results in increased expression of NOS2 mRNA] (PMID 27613480)
- pimagedine inhibits the reaction [Methotrexate results in increased expression of NOS2 protein] (PMID 29935243)
- pinostrobin inhibits the reaction [Methotrexate results in increased activity of NOS2 protein] (PMID 37866152)
- Telmisartan inhibits the reaction [Methotrexate results in increased expression of NOS2 protein] (PMID 27269004)
- vanillin inhibits the reaction [Methotrexate results in increased expression of NOS2 protein] (PMID 29216766)
- Nicorandil inhibits the reaction [Methotrexate results in decreased expression of NOS3 protein] (PMID 32666843)
- bisphenol A diglycidyl ether inhibits the reaction [mangiferin inhibits the reaction [Methotrexate results in increased expression of OGA protein]] (PMID 36249937)
- mangiferin inhibits the reaction [Methotrexate results in increased expression of OGA protein] (PMID 36249937)
- Folic Acid inhibits the reaction [Methotrexate results in increased cleavage of PARP1 protein] (PMID 30502384)
- 18alpha-glycyrrhetinic acid inhibits the reaction [Methotrexate results in decreased expression of PPARG mRNA] (PMID 28414158)
- 18alpha-glycyrrhetinic acid inhibits the reaction [Methotrexate results in decreased expression of PPARG protein] (PMID 28414158)
- bisphenol A diglycidyl ether inhibits the reaction [mangiferin inhibits the reaction [Methotrexate results in decreased expression of PPARG mRNA]] (PMID 36249937)
- Buspirone inhibits the reaction [Methotrexate results in decreased expression of PPARG mRNA] (PMID 37341015)
- mangiferin inhibits the reaction [Methotrexate results in decreased expression of PPARG mRNA] (PMID 36249937)
- [Methotrexate co-treated with Leucovorin] results in increased expression of PPARG mRNA (PMID 25187349)
- [Methotrexate co-treated with Leucovorin] results in increased expression of PPARG protein (PMID 25187349)
- Perindopril inhibits the reaction [Methotrexate results in decreased expression of PPARG mRNA] (PMID 34737150)
- Perindopril inhibits the reaction [Methotrexate results in decreased expression of PPARG protein] (PMID 34737150)
- Carnitine inhibits the reaction [Methotrexate results in decreased expression of PPARGC1A protein] (PMID 37312617)
- Melatonin inhibits the reaction [Methotrexate results in decreased expression of PRMT1 protein] (PMID 36890697)
- pyrrolidine dithiocarbamic acid inhibits the reaction [Methotrexate results in increased expression of PROK2 protein] (PMID 34340576)
- Captopril inhibits the reaction [Methotrexate results in increased expression of PTGS2 protein] (PMID 27269004)
- Chlorogenic Acid inhibits the reaction [Methotrexate results in increased expression of PTGS2 protein] (PMID 28479099)
- Liraglutide inhibits the reaction [Methotrexate results in increased expression of PTGS2 protein] (PMID 31362085)
- mangiferin inhibits the reaction [Methotrexate results in increased expression of PTGS2 protein] (PMID 36249937)
- Methotrexate inhibits the reaction [Freund's Adjuvant results in increased expression of PTGS2 mRNA] (PMID 27613480)
- Methotrexate inhibits the reaction [Freund's Adjuvant results in increased expression of PTGS2 protein] (PMID 27613480)
- pimagedine inhibits the reaction [Methotrexate results in increased expression of PTGS2 protein] (PMID 29935243)
- Telmisartan inhibits the reaction [Methotrexate results in increased expression of PTGS2 protein] (PMID 27269004)
- Buspirone inhibits the reaction [Methotrexate results in increased expression of PYCARD protein] (PMID 37341015)
- 5,7,3',4'-tetramethylluteolin inhibits the reaction [Methotrexate results in increased expression of RELA protein] (PMID 33530773)
- bisphenol A diglycidyl ether inhibits the reaction [mangiferin inhibits the reaction [Methotrexate results in increased expression of and results in increased phosphorylation of RELA protein]] (PMID 36249937)
- Buspirone inhibits the reaction [Methotrexate results in increased expression of RELA mRNA] (PMID 37341015)
- Liraglutide inhibits the reaction [Methotrexate results in increased expression of RELA protein] (PMID 31362085)
- mangiferin inhibits the reaction [Methotrexate results in increased expression of and results in increased phosphorylation of RELA protein] (PMID 36249937)
- Methotrexate inhibits the reaction [Freund's Adjuvant results in increased expression of and results in increased phosphorylation of RELA protein] (PMID 27613480)
- Methotrexate inhibits the reaction [Freund's Adjuvant results in increased expression of RELA mRNA] (PMID 27613480)
- Methotrexate inhibits the reaction [Freund's Adjuvant results in increased phosphorylation of RELA protein] (PMID 27613480)
- Methotrexate results in increased expression of and affects the localization of RELA protein (PMID 29935243)
- Perindopril inhibits the reaction [Methotrexate results in increased expression of RELA protein] (PMID 34737150)
- pimagedine inhibits the reaction [Methotrexate results in increased expression of and affects the localization of RELA protein] (PMID 29935243)
- procyanidin B2 inhibits the reaction [Methotrexate results in increased expression of RELA protein] (PMID 39988050)
- Quercetin inhibits the reaction [Methotrexate results in increased expression of RELA protein] (PMID 39988050)
- vanillin inhibits the reaction [Methotrexate results in increased expression of RELA protein] (PMID 29216766)
- Leucovorin inhibits the reaction [Methotrexate results in increased expression of SFRP1 mRNA] (PMID 25187349)
- Leucovorin inhibits the reaction [Methotrexate results in increased expression of SFRP1 protein] (PMID 25187349)
- Carnitine inhibits the reaction [Methotrexate results in decreased expression of SIRT1 protein] (PMID 37312617)
- Perindopril inhibits the reaction [Methotrexate results in decreased expression of SIRT1 mRNA] (PMID 34737150)
- Perindopril inhibits the reaction [Methotrexate results in decreased expression of SIRT1 protein] (PMID 34737150)
- 1,4-bis(2-(3,5-dichloropyridyloxy))benzene inhibits the reaction [SLC19A1 protein results in increased uptake of Methotrexate] (PMID 17482559)
- 5,6,7,8-tetrahydrofolic acid inhibits the reaction [SLC19A1 protein affects the transport of Methotrexate] (PMID 14612385)
- 5-methyltetrahydrofolate inhibits the reaction [SLC19A1 protein affects the transport of Methotrexate] (PMID 14612385)
- bisindolylmaleimide inhibits the reaction [1,4-bis(2-(3,5-dichloropyridyloxy))benzene inhibits the reaction [SLC19A1 protein results in increased uptake of Methotrexate]] (PMID 17482559)
- bisindolylmaleimide inhibits the reaction [Phenobarbital inhibits the reaction [SLC19A1 protein results in increased uptake of Methotrexate]] (PMID 17482559)
- bisindolylmaleimide inhibits the reaction [Tetradecanoylphorbol Acetate inhibits the reaction [SLC19A1 protein results in increased uptake of Methotrexate]] (PMID 17482559)
- Bumetanide inhibits the reaction [SLC19A1 protein affects the transport of Methotrexate] (PMID 14612385)
- Carbamazepine inhibits the reaction [SLC19A1 protein results in increased uptake of Methotrexate] (PMID 17482559, 21737571)
- [Carbamazepine results in decreased expression of SLC19A1 protein] which results in decreased transport of Methotrexate (PMID 21737571)
- Chlorpromazine inhibits the reaction [SLC19A1 protein results in increased uptake of Methotrexate] (PMID 17482559)
- Cholates inhibits the reaction [SLC19A1 protein affects the transport of Methotrexate] (PMID 14612385)
- Clotrimazole inhibits the reaction [SLC19A1 protein results in increased uptake of Methotrexate] (PMID 17482559)
- dihydrofolate inhibits the reaction [SLC19A1 protein affects the transport of Methotrexate] (PMID 14612385)
- Methotrexate inhibits the reaction [SLC19A1 protein affects the transport of Methotrexate] (PMID 14612385)
- Okadaic Acid inhibits the reaction [SLC19A1 protein results in increased uptake of Methotrexate] (PMID 17482559)
- Phenobarbital inhibits the reaction [SLC19A1 protein results in increased uptake of Methotrexate] (PMID 17482559, 21737571)
- [Phenobarbital results in decreased expression of SLC19A1 protein] which results in decreased transport of Methotrexate (PMID 21737571)
- SLC19A1 protein affects the transport of Methotrexate (PMID 14612385)
- SLC19A1 protein results in increased susceptibility to Methotrexate (PMID 14612385)
- SLC19A1 protein results in increased uptake of Methotrexate (PMID 17482559, 20451541, 21737571)
- Sulfobromophthalein inhibits the reaction [SLC19A1 protein affects the transport of Methotrexate] (PMID 14612385)
- Taurocholic Acid inhibits the reaction [SLC19A1 protein affects the transport of Methotrexate] (PMID 14612385)
- Tetrachlorodibenzodioxin inhibits the reaction [SLC19A1 protein results in increased uptake of Methotrexate] (PMID 20451541)
- Tetradecanoylphorbol Acetate inhibits the reaction [SLC19A1 protein results in increased uptake of Methotrexate] (PMID 17482559)
- Leucovorin inhibits the reaction [Methotrexate results in decreased expression of SLC22A6 protein] (PMID 16925582)
- Leucovorin inhibits the reaction [Methotrexate results in decreased expression of SLC22A8 protein] (PMID 16925582)
- Probenecid inhibits the reaction [SLC22A8 protein results in increased uptake of Methotrexate] (PMID 35019195)
- SLC22A8 protein results in increased uptake of Methotrexate (PMID 35019195)
- tranilast inhibits the reaction [SLC22A8 protein results in increased uptake of Methotrexate] (PMID 35019195)
- SLC46A1 protein results in increased transport of Methotrexate (PMID 18174275)
- [biochanin A results in decreased activity of SLCO1B1 protein] which results in decreased uptake of Methotrexate (PMID 32259555)
- [hispidulin results in decreased activity of SLCO1B1 protein] which results in decreased uptake of Methotrexate (PMID 32259555)
- [isoliquiritigenin results in decreased activity of SLCO1B1 protein] which results in decreased uptake of Methotrexate (PMID 32259555)
- [kaempferol results in decreased activity of SLCO1B1 protein] which results in decreased uptake of Methotrexate (PMID 32259555)
- [licochalcone A results in decreased activity of SLCO1B1 protein] which results in decreased uptake of Methotrexate (PMID 32259555)
- [Luteolin results in decreased activity of SLCO1B1 protein] which results in decreased uptake of Methotrexate (PMID 32259555)
- [Rifampin results in decreased activity of SLCO1B1 protein] which results in decreased uptake of Methotrexate (PMID 32259555)
- SLCO1B1 protein results in increased uptake of Methotrexate (PMID 32259555)
- Captopril inhibits the reaction [Methotrexate results in decreased expression of and results in decreased activity of SOD1 protein] (PMID 27269004)
- Methotrexate results in decreased expression of and results in decreased activity of SOD1 protein (PMID 27269004)
- Telmisartan inhibits the reaction [Methotrexate results in decreased expression of and results in decreased activity of SOD1 protein] (PMID 27269004)
- [Methotrexate co-treated with Leucovorin] results in increased expression of SP7 mRNA (PMID 25187349)
- agomelatine inhibits the reaction [Methotrexate results in increased expression of SPP1 protein] (PMID 31975554)
- Leucovorin affects the reaction [Methotrexate results in decreased expression of STAR mRNA] (PMID 21213337)
- Leucovorin affects the reaction [Methotrexate results in decreased expression of STAR protein] (PMID 21213337)
- Methotrexate inhibits the reaction [Freund's Adjuvant results in increased expression of and results in increased secretion of TGFB2 protein] (PMID 30025850)
- Methotrexate inhibits the reaction [phenylhydrazine results in increased activity of TK1 protein] (PMID 2841940)
- Methotrexate inhibits the reaction [pristane results in increased expression of TLR3 mRNA] (PMID 24423102)
- Perindopril inhibits the reaction [Methotrexate results in increased expression of TLR4 mRNA] (PMID 34737150)
- Perindopril inhibits the reaction [Methotrexate results in increased expression of TLR4 protein] (PMID 34737150)
- procyanidin B2 inhibits the reaction [Methotrexate results in increased expression of TLR4 protein] (PMID 39988050)
- Quercetin inhibits the reaction [Methotrexate results in increased expression of TLR4 protein] (PMID 39988050)
- 18alpha-glycyrrhetinic acid inhibits the reaction [Methotrexate results in increased expression of TNF protein] (PMID 28414158)
- 5,7,3',4'-tetramethylluteolin inhibits the reaction [Methotrexate results in increased expression of TNF protein] (PMID 33530773)
- bisphenol A diglycidyl ether inhibits the reaction [eicosapentaenoic acid ethyl ester inhibits the reaction [Methotrexate results in increased expression of TNF protein]] (PMID 37450014)
- Buspirone inhibits the reaction [Methotrexate results in increased expression of TNF protein] (PMID 37341015)
- [Cannabidiol co-treated with Methotrexate] results in increased expression of TNF protein (PMID 37927177)
- Carnitine inhibits the reaction [Methotrexate results in increased expression of TNF protein] (PMID 37312617)
- eicosapentaenoic acid ethyl ester inhibits the reaction [Methotrexate results in increased expression of TNF protein] (PMID 37450014)
- Liraglutide inhibits the reaction [Methotrexate results in increased expression of TNF protein] (PMID 31362085)
- mangiferin inhibits the reaction [Methotrexate results in increased expression of TNF protein] (PMID 36249937)
- Methotrexate inhibits the reaction [Freund's Adjuvant results in increased expression of TNF mRNA] (PMID 27613480)
- Methotrexate inhibits the reaction [Freund's Adjuvant results in increased expression of TNF protein] (PMID 27613480, 32061742)
- Methotrexate promotes the reaction [T 614 results in decreased expression of TNF protein] (PMID 19019215)
- Nicorandil inhibits the reaction [Methotrexate results in increased expression of TNF protein] (PMID 32666843)
- Perindopril inhibits the reaction [Methotrexate results in increased expression of TNF protein] (PMID 34737150)
- pinostrobin inhibits the reaction [Methotrexate results in increased expression of TNF protein] (PMID 37866152)
- procyanidin B2 inhibits the reaction [Methotrexate results in increased expression of TNF protein] (PMID 39988050)
- Quercetin inhibits the reaction [Methotrexate results in increased expression of TNF protein] (PMID 39988050)
- Resveratrol inhibits the reaction [Methotrexate results in increased expression of TNF] (PMID 26517535)
- Resveratrol inhibits the reaction [Methotrexate results in increased expression of TNF protein] (PMID 20816014)
- sinapinic acid inhibits the reaction [Methotrexate results in increased expression of TNF protein] (PMID 33720507)
- vanillin inhibits the reaction [Methotrexate results in increased expression of TNF protein] (PMID 29216766)
- pinostrobin inhibits the reaction [Methotrexate results in increased expression of TNFRSF11A protein] (PMID 37866152)
- Methotrexate inhibits the reaction [Freund's Adjuvant results in decreased expression of TNFRSF11B mRNA] (PMID 30025850)
- Methotrexate inhibits the reaction [Freund's Adjuvant results in increased expression of TNFSF11 mRNA] (PMID 27613480, 30025850)
- Methotrexate inhibits the reaction [Freund's Adjuvant results in increased expression of TNFSF11 protein] (PMID 27613480)
- eicosapentaenoic acid ethyl ester inhibits the reaction [Methotrexate results in increased expression of TP53 protein] (PMID 37450014)
- Methotrexate results in increased expression of and results in increased phosphorylation of TP53 protein (PMID 35842499)
- Nicorandil inhibits the reaction [Methotrexate results in increased expression of TP53 protein] (PMID 32666843)
- Thioctic Acid inhibits the reaction [Methotrexate results in increased expression of TP53 protein] (PMID 19900424)
- Methotrexate inhibits the reaction [Freund's Adjuvant results in increased expression of and results in increased secretion of VEGFA protein] (PMID 30025850)
- [Methotrexate co-treated with Leucovorin] results in increased expression of WNT10B mRNA (PMID 25187349)

Effects on cell and tissue processes:
- 18alpha-glycyrrhetinic acid inhibits the reaction [Methotrexate results in increased alkaline phosphatase activity], in Serum (PMID 28414158)
- Methotrexate results in increased alkaline phosphatase activity, in Serum (PMID 28414158)
- Methotrexate results in increased apoptotic chromosome condensation, in Testis (PMID 32666843)
- Methotrexate results in increased apoptotic chromosome condensation, in Hepatocytes (PMID 39988050)
- Nicorandil inhibits the reaction [Methotrexate results in increased apoptotic chromosome condensation], in Testis (PMID 32666843)
- procyanidin B2 inhibits the reaction [Methotrexate results in increased apoptotic chromosome condensation], in Hepatocytes (PMID 39988050)
- Quercetin inhibits the reaction [Methotrexate results in increased apoptotic chromosome condensation], in Hepatocytes (PMID 39988050)
- bisphenol A diglycidyl ether inhibits the reaction [eicosapentaenoic acid ethyl ester inhibits the reaction [Methotrexate results in increased apoptotic process]], in Testis (PMID 37450014)
- bisphenol A diglycidyl ether inhibits the reaction [eicosapentaenoic acid ethyl ester inhibits the reaction [[Methotrexate results in increased apoptotic process] which results in increased expression of TP53 protein]], in Testis (PMID 37450014)
- Buspirone inhibits the reaction [Methotrexate results in increased apoptotic process], in Hippocampus, Neurons (PMID 37341015)
- Carnitine inhibits the reaction [Methotrexate results in increased apoptotic process], in Kidney (PMID 37312617)
- eicosapentaenoic acid ethyl ester inhibits the reaction [Methotrexate results in increased apoptotic process], in Testis (PMID 37450014)
- eicosapentaenoic acid ethyl ester inhibits the reaction [[Methotrexate results in increased apoptotic process] which results in increased expression of TP53 protein], in Testis (PMID 37450014)
